Reaction: H2O2 + alpha-Naphthol <-> 2 H2O + 1(2H)-Naphthalenone (SABIO-RK)

Bjerkandera adusta: versatile peroxidase (EC 1.11.1.16). Source: A study on reducing substrates of manganese-oxidizing peroxidases from Pleurotus eryngii and Bjerkandera adusta (PMID 9654123).
  H2O2 + alpha-Naphthol => 1(2H)-Naphthalenone + H2O; rate law Michaelis-Menten; pH 3.5; concentration(H2O2) 0.0001 M, Vmax 0.00025 mol s^-1 g^-1, Km(alpha-Naphthol) 1.6e-05 M
Pleurotus eryngii: versatile peroxidase (EC 1.11.1.16), vpl2 (O94753). Source: A study on reducing substrates of manganese-oxidizing peroxidases from Pleurotus eryngii and Bjerkandera adusta (PMID 9654123).
  H2O2 + alpha-Naphthol => 1(2H)-Naphthalenone + H2O; rate law Michaelis-Menten; pH 3.5; Vmax 0.0005167 mol s^-1 g^-1, Km(alpha-Naphthol) 2e-05 M, concentration(H2O2) 0.0001 M